Lipoprotein biosynthesis (diacylglyceryl transfer) in Chromobacterium violaceum (strain ATCC 12472 / DSM 30191 / JCM 1249 / CCUG 213 / NBRC 12614 / NCIMB 9131 / NCTC 9757 / MK)

Class: Protein modification

Member: Phosphatidylglycerol--prolipoprotein diacylglyceryl transferase, gene lgt (CV_1276), UniProt Q7NYJ8, EC 2.5.1.145
  L-cysteinyl-[prolipoprotein] + a 1,2-diacyl-sn-glycero-3-phospho-(1'-sn-glycerol) = an S-1,2-diacyl-sn-glyceryl-L-cysteinyl-[prolipoprotein] + sn-glycerol 1-phosphate + H(+) [RHEA:56712]
  Location: Cell inner membrane; Multi-pass membrane protein
  Evidence for the pathway: by sequence model
